Reaction: H2O + Cephalosporin C <-> Acetate + Deacetylcephalosporin C (SABIO-RK)
Pathways: Biosynthesis of secondary metabolites; Penicillin and cephalosporin biosynthesis
KEGG Reaction: R03062
MetaNetX Reaction: MNXR107922
Rhea Reaction: 22599
MetaCyc Reaction: CEPHALOSPORIN-C-DEACETYLASE-RXN

Bacillus cereus: beta-lactamase (EC 3.5.2.6).
  - H2O + Cephalosporin C => Acetate + Deacetylcephalosporin C; rate law Michaelis-Menten; recombinant; pH 7, 20 °C; kcat/Km(Cephalosporin C) 900 M^-1 s^-1, Km(Cephalosporin C) 0.00022 M, kcat 0.2 s^-1
Bacillus cereus: beta-lactamase (EC 3.5.2.6), blaY (P00809). Source: Site-directed mutagenesis of beta-lactamase I. Single and double mutants of Glu-166 and Lys-73 (PMID 1980064).
  - Cephalosporin C + H2O => Acetate + Deacetylcephalosporin C
  values for mutant K73R, E166D, pH 7.0, 20.0 °C: Km(Cephalosporin C) 0.00018 M, kcat(Cephalosporin C) 0.0004 s^-1, kcat/Km(Cephalosporin C) 2 M^-1 s^-1
  values for mutant E166D, pH 7.0, 20.0 °C: Km(Cephalosporin C) 0.00038 M, kcat(Cephalosporin C) 0.011 s^-1, kcat/Km(Cephalosporin C) 28 M^-1 s^-1
  values for mutant K73R, pH 7.0, 20.0 °C: Km(Cephalosporin C) 0.00027 M, kcat(Cephalosporin C) 0.001 s^-1, kcat/Km(Cephalosporin C) 5 M^-1 s^-1
  values for wildtype, pH 7.0, 20.0 °C: Km(Cephalosporin C) 0.00022 M, kcat(Cephalosporin C) 0.2 s^-1, kcat/Km(Cephalosporin C) 900 M^-1 s^-1